Organism: Saccharomyces cerevisiae S288C
EC: 2.4.1.142
Location: Endoplasmic reticulum membrane; Single-pass type II membrane protein (Potential)
General function: Involved in biosynthetic process
Specific function: Participates in the formation of the lipid-linked precursor oligosaccharide for N-glycosylation. Involved in assembling the dolichol-pyrophosphate-GlcNAc(2)-Man(5) intermediate on the cytoplasmic surface of the ER

## Reactions
Guanosine diphosphate mannose + N,N'-diacetylchitobiosyldiphosphodolichol <=> Beta-1,4-D-Mannosylchitobiosyldiphosphodolichol [endoplasmic reticulum membrane, cytoplasm] (PMID 2182636, 14562095, 7813418, 14562106, 15044395, 6368538, 7900426)
(N-Acetylglucosaminyl)2-diphosphodolichol + Guanosine diphosphate mannose => Mannosyl-(N-acetylglucosaminyl)2-diphosphodolichol + Guanosine diphosphate + hydron

## Pathways
N-Glycan biosynthesis (PW002501); N-Glycan biosynthesis (ec00510)

## Metabolites
Beta-1,4-D-Mannosylchitobiosyldiphosphodolichol; Guanosine diphosphate mannose; Guanosine diphosphate; hydron; beta-D-mannosyldiacetylchitobiosyldiphosphodolichol; N,N'-diacetylchitobiosyldiphosphodolichol; (N-Acetylglucosaminyl)2-diphosphodolichol; Mannosyl-(N-acetylglucosaminyl)2-diphosphodolichol

## Gene Ontology
Process: metabolic process; biosynthetic process

## References
PMID 2182636, PMID 7900426, PMID 7813418, PMID 14562095, PMID 14562106, PMID 15044395

Protein: Chitobiosyldiphosphodolichol beta-mannosyltransferase (ALG1, YBR110W, UniProt P16661); also called Asparagine-linked glycosylation protein 1, Beta-1,4-mannosyltransferase, GDP-Man:GlcNAc2-PP-dolichol mannosyltransferase, GDP-mannose-dolichol diphosphochitobiose mannosyltransferase